Reaction: ATP + D-myo-Inositol 1,4,5-trisphosphate <-> ADP + 1D-myo-Inositol 1,4,5,6-tetrakisphosphate (SABIO-RK)

Arabidopsis thaliana: inositol-polyphosphate multikinase (EC 2.7.1.151).
  D-myo-Inositol 1,4,5-trisphosphate + ATP => 1D-myo-Inositol 1,4,5,6-tetrakisphosphate + ADP; recombinant; pH 7.5, 37 °C; Vmax 8.667e-07 ± 5.333e-07 mol s^-1 g^-1, Vmax/Km(D-myo-Inositol 1,4,5-trisphosphate) 0.06 l g^-1 s^-1, concentration(ATP) 0.001 M, Km(D-myo-Inositol 1,4,5-trisphosphate) 1.46e-05 ± 5.1e-06 M, concentration(unknown compound) 0.005 to 0.01 mg/ml, concentration(D-myo-Inositol 1,4,5-trisphosphate) 2.5e-07 to 2e-05 M
Homo sapiens: inositol-polyphosphate multikinase (EC 2.7.1.151), IPMK (Q8NFU5). Source: The human homolog of the rat inositol phosphate multikinase is an inositol 1,3,4,6-tetrakisphosphate 5-kinase (PMID 12223481).
  ATP + D-myo-Inositol 1,4,5-trisphosphate => 1D-myo-Inositol 1,4,5,6-tetrakisphosphate + ADP; rate law Michaelis-Menten; recombinant; pH 7.2, 37 °C; Vmax 4.5e-07 mol s^-1 g^-1, Vmax/Km(D-myo-Inositol 1,4,5-trisphosphate) 4 l g^-1 s^-1, Km(D-myo-Inositol 1,4,5-trisphosphate) 1.12e-07 M, concentration(D-myo-Inositol 1,4,5-trisphosphate) 5e-08 to 2e-07 M, concentration(ATP) 0.005 M